Curated chemical-gene interactions, Comparative Toxicogenomics Database
Organism: Musca domestica

The compound results in decreased activity of protein:
- ACHE (PMID 12641435)

Compound: phosphoryl chloride (MeSH C013196)
